One subsystem of iECO103_1326, a genome-scale metabolic model of Escherichia coli O103:H2 str. 12009: 15 reactions and 14 genes.

1. Octadecenoate transport via proton symport
   H+ [periplasm] + Octadecenoate (n-C18:1) [periplasm] → H+ [cytosol] + Octadecenoate (n-C18:1) [cytosol]
   Genes: vacJ

2. Glycine betaine transport via proton symport (periplasm)
   Glycine betaine [periplasm] + H+ [periplasm] ⇌ Glycine betaine [cytosol] + H+ [cytosol]
   Genes: proP

3. Hexadecanoate transport via proton symport
   H+ [periplasm] + Hexadecanoate (n-C16:0) [periplasm] → H+ [cytosol] + Hexadecanoate (n-C16:0) [cytosol]
   Genes: fadL

4. Nicotinamide riboside transport
   N Ribosylnicotinamide [periplasm] → N Ribosylnicotinamide [cytosol]
   Genes: pnuC

5. 1-deoxy-d-xyluose transport
   1-deoxy-D-xylulose [extracellular space] ⇌ 1-deoxy-D-xylulose [periplasm]
   Genes: phoE or ompN or ompC

6. Chitobiose transport via PTS
   Chitobiose [periplasm] + Phosphoenolpyruvate [cytosol] → Chitobiose-6-phosphate [cytosol] + Pyruvate [cytosol]
   Genes: chbA and chbB and chbC and ptsH and ptsI Closed in the default model.

7. Octadecanoate transport via proton symport
   H+ [periplasm] + Octadecanoate (n-C18:0) [periplasm] → H+ [cytosol] + Octadecanoate (n-C18:0) [cytosol]
   Genes: vacJ

8. L-gulonate transport
   L-gulonate [extracellular space] ⇌ L-gulonate [periplasm]
   Genes: phoE or ompN or ompC

9. Tetradecanoate transport via proton symport
   H+ [periplasm] + Tetradecanoate (n-C14:0) [periplasm] → H+ [cytosol] + Tetradecanoate (n-C14:0) [cytosol]
   Genes: yfdC

10. Dodecanoate transport via proton symport
   Dodecanoate (n-C12:0) [periplasm] + H+ [periplasm] → Dodecanoate (n-C12:0) [cytosol] + H+ [cytosol]
   Genes: yfdC

11. Myo-inositol transport
   H+ [periplasm] + Myo-Inositol [periplasm] → H+ [cytosol] + Myo-Inositol [cytosol]

12. Inositol transport in via proton symport
   H+ [extracellular space] + Myo-Inositol [extracellular space] ⇌ H+ [cytosol] + Myo-Inositol [cytosol]

13. Tricarballylate transport into periplasm
   Tricarballylate [extracellular space] → Tricarballylate [periplasm]

14. L-leucine transport in via sodium symport
   L-Leucine [periplasm] + Sodium [periplasm] ⇌ L-Leucine [cytosol] + Sodium [cytosol]
   Genes: brnQ

15. 4-hydroxy-L-threonine transport
   4-Hydroxy-L-threonine [extracellular space] ⇌ 4-Hydroxy-L-threonine [periplasm]
   Genes: phoE or ompN or ompC

Genes: vacJ, proP, fadL, pnuC, phoE, ompN, ompC, chbA, chbB, chbC, ptsH, ptsI, yfdC, brnQ

Subsystem: Transport